LACS7, long-chain acyl-CoA synthetase 7 (Arabidopsis thaliana)
============================================================

Lipid-related gene in the LIPID MAPS Proteome Database (LMP010567). Gene ID 832820. UniProt Q8LKS5.

Synonyms: ATLACS7; F15A18.60; F15A18_60; LACS7; long-chain acyl-CoA synthetase 7
Alternate names: long-chain acyl-CoA synthetase 7
EC Number: 6.2.1.3
Catalytic Activity: ATP + a long-chain fatty acid + CoA = AMP + diphosphate + an acyl-CoA. {ECO:0000269 PubMed:12177484, ECO:0000269 PubMed:12366803}.
Cofactor: Name=Mg(2+); Xref=ChEBI:CHEBI:18420; Evidence={ECO:0000250};
Disruption Phenotype: Seedlings of the lacs6 and lacs7 double mutant were arrested in postgerminative growth due to inability to mobilize fatty acids into beta-oxidation, a necessary process to pursue the development. {ECO:0000269 PubMed:14742880}.
Function: Activation of long-chain fatty acids for both synthesis of cellular lipids, and degradation via beta-oxidation. Preferentially uses palmitate, palmitoleate, oleate, linoleate and eicosenoate. Displays redundant function with LACS7 into the seed development process (By similarity). {ECO:0000250}.
Induction: Up-regulated by ozone and salt. {ECO:0000269 PubMed:16256065}.
Pathway: Lipid metabolism; fatty acid metabolism.
Similarity: Belongs to the ATP-dependent AMP-binding enzyme family. {ECO:0000305}.
Subcellular Location: Peroxisome {ECO:0000269 PubMed:12366803}.
Subunit: Interacts with PEX5. {ECO:0000269 PubMed:16256065}.
Tissue Specificity: Preferentially expressed in seeds. {ECO:0000269 PubMed:16256065}.
KEGG pathways: Fatty acid biosynthesis; Fatty acid degradation; Peroxisome
GO function: ATP binding (IEA); long-chain fatty acid-CoA ligase activity (IDA)
GO process: fatty acid metabolic process (TAS); long-chain fatty acid metabolic process (IDA); response to ozone (IEP); response to salt stress (IEP)
GO component: peroxisome (IDA)
Domains: AMP-binding, conserved site; AMP-dependent synthetase/ligase